Reaction catalysed:
- 5-dehydro-6-demethoxyfumagillol + 2-oxoglutarate + O2 = 5-dehydro-6-demethoxy-6-hydroxyfumagillol + succinate + CO2
Rhea reactions: 5-dehydro-6-demethoxyfumagillol + 2-oxoglutarate + O2 = 5-dehydro-6-demethoxy-6-hydroxyfumagillol + succinate + CO2 (RHEA:74635)
Cofactors recorded on its proteins: Fe cation (1)
Pathways recorded on its proteins:
- Secondary metabolite biosynthesis; terpenoid biosynthesis (1)

Swiss-Prot proteins (1 in 1 organisms):
- Aspergillus fumigatus (strain ATCC MYA-4609 / CBS 101355 / FGSC A1100 / Af293) (Neosartorya fumigata): af480 (Q4WAZ3)

This is EC 1.14.11.82, 5-dehydro-6-demethoxyfumagillol dioxygenase.
Other names: Fma-C6H
Class: Oxidoreductases (EC 1.-.-.-) > Acting on paired donors, with incorporation or reduction of molecular oxygen. The oxygen incorporated need not be derived from O2 (EC 1.14.-.-) > With 2-oxoglutarate as one donor, and incorporation of one atom each of oxygen into both donors (EC 1.14.11.-)
Comments:
- Requires iron(II).
- The enzyme, characterized from the mold Aspergillus fumigatus, participates in the biosynthesis of the meroterpenoid fumagillin.
